Finding branched pathways in metabolic network via atom group tracking
Finding branched pathways in metabolic network via atom group tracking. Yiran Huang, et al. PLoS Comput Biol. 2021 Feb;17(2):e1008676. PMC7880430, Fig 1

a) A part of the branched metabolic pathway rn00330 from L-Glutamate to L-Ornithine in KEGG. b) A part of the branched metabolic pathway rn00030 from D-Ribose 5-phosphate to beta-D-Fructose 1,6-bisphosphate in KEGG. The conserved atom groups transferred from source compound to current compound are drawn in red for pathways 1 and 2. The conserved atom groups transferred from source compound to current compound are drawn in orange and green for pathways 3 and 4 respectively. The partition circled with green dashed line in the compound L-Glutamate 5-semialdehyde is the overlapping part of the conserved atom groups of pathways 1 and 2. Note that, in this paper, the compounds and reactions are represented by their KEGG identifiers.
